Synthetic metabolic pathway for isobutanol production in E
Reconstruction of metabolic pathway for isobutanol production in Escherichia coli. Shuhei Noda, et al. Microb Cell Fact. 2019;18:124. PMC6637570, F1

The synthetic metabolic pathway for isobutanol production in E. coli. PEP, phosphoenolpyruvate; AcCoA, acetyl coenzyme A; Pyr, pyruvate; NADPH, reduced nicotinamide adenine dinucleotide phosphate; NADP+, oxidised NADPH; NADH, reduced nicotinamide adenine dinucleotide; NAD+, oxidised NADH; G6P, glucose 6-phosphate; F6P, fructose 6-phosphate; FBP, fructose 1,6-bisphosphate; GAP, glyceraldehyde 3-phosphate; DHAP, dihydroxyacetone phosphate; PGA, glycerate 3-phosphate; 6PGL, 6-phospho-d-glucono-1,5-lactone; 6PGc, 6-phospho-d-gluconate; 2ddg6p, 2-dehydro-3-deoxy-d-gluconate 6-phosphate; Ru5P, d-ribulose 5-phosphate; R5P, d-ribose 5-phosphate; Xu5P, d-xylulose 5-phosphate; S7P, d-sedoheptulose 7-phosphate; E4P, d-erythrose 4-phosphate; pgi, glucose-6-phosphate isomerase; gntR, DNA-binding transcriptional repressor; gnd, 6-phosphogluconate dehydrogenase; pflB, pyruvate formate lyase; ldhA, d-lactate dehydrogenase; pta, phosphate acetyltransferase; zwf, glucose-6-phosphate dehydrogenase; pgl, 6-phosphogluconolactonase; edd, phosphogluconate dehydratase; eda, KHG/KDPG aldolase; ackA, acetate kinase; alsS, acetolactate synthase; ilvC, ketol-acid reductoisomerase; ilvD, dihydroxy-acid dehydratase; kivd, 2-ketoisovalerate decarboxylase; adhA, alcohol dehydrogenase
